Increased Cholinergic Signaling leads to Decrease of neuronal network function
Key event relationship 2410, AOP-Wiki
Upstream event: Increased Cholinergic Signaling
Downstream event: Decrease of neuronal network function

Taxa (evidence): human (high), rat (high), mouse (moderate), Drosophila melanogaster (moderate), zebra fish (moderate)
Life stages: During brain development (high)
Sex: Mixed (high)

Part of:
- Organo-Phosphate Chemicals induced inhibition of AChE  leading to impaired cognitive function (AOP 405)

Description:
Cholinergic signaling refers to the activation of receptors bound with acetylcholine. Receptors for acetylcholine is either acetylcholine or cholinergic receptors, which further classify into muscarinic and nicotinic (aopwiki.org/events/39). Nicotinic cholinergic signaling is began early in development and spreads throughout the central nervous system via acetylcholine (ACh) and activating a range of ligand-gated ion channels (John D et al., 2015). Nicotinic cholinergic signaling clearly plays important roles in both during development in shaping the neural networks that form and in the adult where it modulates network function in numerous ongoing ways (John D et al., 2015). Recent study by Wang Y et al, (2021) showed that cholinergic signaling controls excitation and inhibition balance of neuronal network in brain. In thalamus neuronal networks are the target of extensive cholinergic projections from the basal forebrain. Upon activation, these cholinergic signals play important role in regulation of neuronal excitability and firing patterns of neuronal networks (Beierlein M et al., 2014).

Weight of evidence:
The capacity of a neuron to interconnect is based on neural network formation that count on functional synapse establishment by cholinergic neuron (Anna Bal-Price et al., 2017; Colón-Ramos, 2009). Previous study reported that changes in the activity of cholinergic interneurons can play a vital role in motor control as well as social behavior (Martos et al., 2017). Thus modifications to the cholinergic system can lead to major dysfunction of neuronal network and the loss of cholinergic neuron from the forebrain can cause cognitive deficits associated with Parkinson’s and Alzheimer’s disease (Ahmed NY et al., 2019). Although the aberrant cholinergic signaling linked with several neurological disorder including schizophrenia but exact role is yet to elucidate (Ahmed NY et al., 2019). The ability of ACh to link the response of neuronal networks in brain makes cholinergic signaling a crucial mechanism underlying complex behaviors (Picciotto MR et al., 2012).

Biological plausibility:
The cholinergic signaling system is deliberately located to exercise neuromodulatory effects on the excitatory and inhibitory balance. Thus endogenous cholinergic signaling regulate the excitatory and inhibitory balance via both nicotinic and muscarinic receptor (Lucas-Meunier E et al., 2009). The loss of cholinergic neurons has a profound effect on cholinergic signaling. Neurological diseases like Alzheimer’s connecting abnormal or loss of cholinergic signaling and excitatory and inhibitory imbalances. Activation of cholinergic receptors has a robust modulatory influence in the hippocampal network via activation of GABAergic interneurons (Jones and Yakel 1997). Activation of neuronal nicotinic ACh receptors excites interneurones which can inhibit large numbers of hippocampal excitatory and inhibitory neurons, thus neuronal nicotinic ACh receptors could participate in the cholinergic regulation of hippocampal neuronal activity (Jones S et al., 1997). Cholinergic signaling, during development is essential for physiological processes essential for the formation of the PNS and CNS including synaptogenesis (Dwyer, J. B et al, 2009; Rima, M et al., 2020). Neuronal network formation and function are established via the process of synaptogenesis. Cholinergic transmission can facilitate disparate actions through integration of postsynaptic signals (Calabresi et al., 2000). The developmental period of synaptogenesis is critical for the formation of the basic circuitry of the nervous system, although neurons are able to form new synapses throughout life (Rodier, 1995). Alterations in synaptic connectivity lead to refinement of neuronal networks during development (Cline and Haas, 2008).

Uncertainties and inconsistencies:
The exact mechanism by which increase in cholinergic signaling lead to decrease in neuronal network function has not been fully elucidated.

Taxonomic applicability:
The main proof of evidence comes from in vivo studies in rodents. However, Rima, M et al., (2020) carried out a thorough spatiotemporal analysis of the cholinergic system in embryonic and larval zebrafish., cholinergic neurons in vertebrates found in the brain and spinal cord including the basal forebrain, brainstem and the habenula (Ahmed NY et al., 2019; Rima M et al., 2020). In rat spinal cord cholinergic propriospinal innervation analysis was done by Sherriff FE and Henderson Z. A (1994). Study by Eadaim et al. (2020) illustrated that in vivo reduction of cholinergic signaling induced synaptic homeostasis in Drosophila neurons

References:
Ahmed NY, Knowles R, Dehorter N. New Insights into Cholinergic Neuron Diversity. Front Mol Neurosci. 2019 Aug 27; 12:204. doi: 10.3389/fnmol.2019.00204. PMID: 31551706; PMCID: PMC6736589.
Anna Bal-Price, Pamela J. Lein, Kimberly P. Keil, Sunjay Sethi, Timothy Shafer, Marta Barenys, Ellen Fritsche, Magdalini Sachana, M.E. (Bette) Meek. Developing and applying the adverse outcome pathway concept for understanding and predicting neurotoxicity, NeuroToxicology, Volume 59, 2017, Pages 240-255, ISSN 0161-813X, https://doi.org/10.1016/j.neuro.2016.05.010.
Beierlein M. Synaptic mechanisms underlying cholinergic control of thalamic reticular nucleus neurons. J Physiol. 2014 Oct 1; 592 (19):4137-45. doi: 10.1113/jphysiol.2014.277376. Epub 2014 Jun 27. PMID: 24973413; PMCID: PMC4215766.
Calabresi, P., Centonze, D., Gubellini, P., Pisani, A., and Bernardi, G. (2000). Acetylcholine-mediated modulation of striatal function. Trends Neurosci. 23, 120–126. doi: 10.1016/s0166-2236(99)01501-5.
Cline H, Haas K. (2008). The regulation of dendritic arbor development and plasticity by glutamatergic synaptic input: A review of the synaptotrophic hypothesis. J Physiol 586: 1509-1517.
Colón-Ramos DA. (2009). Synapse formation in developing neural circuits. Curr Top Dev Biol. 87: 53-79.
Dwyer, J. B., McQuown, S. C. & Leslie, F. M. The dynamic effects of nicotine on the developing brain. Pharmacol. Ther. 122, 125–139 (2009).
Eadaim A, Hahm ET, Justice ED, Tsunoda S. Cholinergic Synaptic Homeostasis Is Tuned by an NFAT-Mediated α7 nAChR-Kv4/Shal Coupled Regulatory System. Cell Rep. 2020 Sep 8; 32(10):108119. doi: 10.1016/j.celrep.2020.108119. PMID: 32905767; PMCID: PMC7521586.
John D, Berg DK. Long-lasting changes in neural networks to compensate for altered nicotinic input. Biochem Pharmacol. 2015 Oct 15; 97 (4):418-424. doi: 10.1016/j.bcp.2015.07.020. Epub 2015 Jul 20.
Jones S, Yakel JL. 1997. Functional nicotinic ACh receptors on interneurones in the rat hippocampus. J Physiol. 504:603—610.
Lucas-Meunier E, Monier C, Amar M, Baux G, Fregnac Y, Fossier P. Involvement of nicotinic and muscarinic receptors in the endogenous cholinergic modulation of the balance between excitation and inhibition in the young rat visual cortex. Cereb Cortex. 2009 doi:10.1093/cercor/bhn258.
Martos, Y. V., Braz, B. Y., Beccaria, J. P., Murer, M. G., and Belforte, J. E. (2017). Compulsive social behavior emerges after selective ablation of striatal cholinergic interneurons. J. Neurosci. 37, 2849–2858. doi: 10.1523/jneurosci.3460-16.2017
Picciotto MR, Higley MJ, Mineur YS. Acetylcholine as a neuromodulator: cholinergic signaling shapes nervous system function and behavior. Neuron. 2012; 76(1):116-129. doi:10.1016/j.neuron.2012.08.036.
Rima, M., Lattouf, Y., Abi Younes, M. et al. Dynamic regulation of the cholinergic system in the spinal central nervous system. Sci Rep 10, 15338 (2020). https://doi.org/10.1038/s41598-020-72524-3.
Rodier PM. (1995). Developing brain as a target of toxicity. Environ. Health Perspect. 103: 73-76.
Sherriff FE, Henderson Z. A cholinergic propriospinal innervation of the rat spinal cord. Brain Res. 1994 Jan 14; 634(1):150-4. doi: 10.1016/0006-8993(94)90268-2. PMID: 8156385.
Wang Y, Tan B, Wang Y, Chen Z. Cholinergic Signaling, Neural Excitability, and Epilepsy. Molecules. 2021; 26(8):2258. Published 2021 Apr 13. doi:10.3390/molecules26082258